# iduronate-2-sulfatase
EC 3.1.6.13
Class: Hydrolases > Acting on ester bonds > Sulfuric-ester hydrolases
Systematic name: L-iduronate-2-sulfate 2-sulfohydrolase
Also called: chondroitinsulfatase; idurono-2-sulfatase; iduronide-2-sulfate sulfatase; L-iduronosulfatase; L-idurono sulfate sulfatase; iduronate sulfatase; sulfo-L-iduronate sulfatase; L-iduronate 2-sulfate sulfatase; sulfoiduronate sulfohydrolase; 2-sulfo-L-iduronate 2-sulfatase; iduronate-2-sulfate sulfatase; iduronate sulfate sulfatase

Reaction
* Hydrolysis of the 2-sulfate groups of the L-iduronate 2-sulfate units of dermatan sulfate, heparan sulfate and heparin

Reactions in KEGG
* G13034 + H2O <=> G13035 + Sulfate (R07812)
* G13041 + H2O <=> G13042 + Sulfate (R07821)

Pathways
* Glycosaminoglycan degradation (map00531)
* Metabolic pathways (map01100)

Orthologs
* iduronate 2-sulfatase (IDS, K01136): human IDS

History
* EC 3.1.6.13 created 1984

References
* Archer IM et al. Multiple forms of iduronate 2-sulphate sulphatase in human tissues and body fluids. Biochim Biophys Acta 708:134-40 (1982) PMID:6816283
* Bach G et al. The defect in the Hunter syndrome: deficiency of sulfoiduronate sulfatase. Proc Natl Acad Sci U S A 70:2134-8 (1973) PMID:4269173
* Di Natale P and Ronsisvalle L. Identification and partial characterization of two enzyme forms of iduronate sulfatase from human placenta. Biochim Biophys Acta 661:106-11 (1981) PMID:6945876
* Yutaka T et al. Purification and some properties of human liver iduronate sulfatase. J Biochem (Tokyo) 91:433-41 (1982) PMID:6950934
